POLR2G: pathway-derived functional interactions
Reactome functional interaction network. Organism: Homo sapiens.

POLR2G acts on [catalysis, same complex, shared input] ACIN1, AQR, BCAS2, BUD13, BUD31, C9ORF78, CACTIN, CASC3, CCAR1, CCDC12, CDC40, CDC5L, CHERP, CRNKL1, CTNNBL1, CWC15, CWC22, CWC25, CWC27, DDX41, DDX42, DDX46, DHX16, DHX35, DHX38, DHX8, DNAJC8, EIF4A3, ELL2, ELL3, FAM32A, FAM50A, GPATCH1, GPKOW, GTF2A1, GTF2A2, GTF2B, GTF2E1, GTF2E2, HSPA8, ICE1, ICE2, INTS1, INTS10, INTS11, INTS12, INTS13, INTS14, INTS2, INTS3, INTS4, INTS5, INTS6, INTS7, INTS8, INTS9, ISY1, LENG1, MAGOH, MAGOHB, MFAP1, NABP1, NABP2, NKAP, NSRP1, PHF5A, PLRG1, PNN, PPIE, PPIG, PPIL1, PPIL2, PPIL3, PPIL4, PPP1R8, PPWD1, PRCC, PRKRIP1, PRPF18, PRPF19, PRPF38A, PUF60, RBM17, RBM22, RBM5, RBM8A, RBMX2, RNF113A, RNPS1, RPS27A, SAP18, SDE2, SF3A1, SF3A2, SF3A3, SF3B1, SF3B2, SF3B3, SF3B4, SF3B5, SF3B6, SLU7, SMNDC1, SNIP1, SNRPA1, SNRPB2, SNRPN, SNW1, STEEP1, SYF2, TAF1, TAF10, TAF11, TAF12, TAF13, TAF15, TAF1L, TAF2, TAF3, TAF4, TAF4B, TAF5, TAF6, TAF7, TAF9, TAF9B, TBP, TCERG1, U2SURP, UBA52, UBB, UBC, UBL5, UPF3B, WBP4, WDR70, XAB2, YJU2, ZC3H8, ZMAT2, ZNF830.
POLR2G acts on [catalysis, shared input] CWF19L2, GCFC2, TFIP11.
POLR2G acts on and is acted on by [activation, catalysis, same complex, shared input] ELL.
POLR2G acts on and is acted on by [catalysis, same complex, same reaction, shared input] POLR2A, POLR2B, POLR2C, POLR2D, POLR2E, POLR2F, POLR2H, POLR2I, POLR2J, POLR2K, POLR2L.
POLR2G acts on and is acted on by [catalysis, same complex, shared input] CCNH, CDK7, DHX15, ERCC2, ERCC3, GTF2F1, GTF2F2, GTF2H1, GTF2H2, GTF2H3, GTF2H4, GTF2H5, MNAT1, PQBP1, SNRPB, SNRPD1, SNRPD2, SNRPD3, SNRPE, SNRPF, SNRPG, WBP11.
POLR2G acts on and is inhibited (-) by [activation, inhibition, same complex, same reaction, shared input] EGR2.
POLR2G acts on and is inhibited (-) by [activation, inhibition] HOXB3.
POLR2G is acted on by [activation, same complex, shared input] SUPT4H1, SUPT5H.
POLR2G is acted on by [activation, same complex] PCF11.
POLR2G is acted on by [activation] HOXA1, MYBL1, SSU72.
POLR2G is acted on by [catalysis, same complex, same reaction, shared input] ASH2L, DPY30, KDM6A, KMT2C, KMT2D, NCOA6, PAGR1, PAXIP1, RBBP5, WDR5.
POLR2G is acted on by [catalysis, same complex, shared input] CCNK, CCNT1, CCNT2, CDK9, CTDP1.
POLR2G is acted on by [catalysis] LIG1, LIG3, METTL14, METTL3, WTAP, XRCC1.
POLR2G is acted on by [expression control] FLI1.
POLR2G is functionally linked, without direction, to [activation, inhibition, same complex, shared input] ESRP1, ESRP2, HNRNPA1, HNRNPF, HNRNPH1, HNRNPM, PTBP1, RBFOX2, TIA1, TIAL1.
POLR2G is functionally linked, without direction, to [same complex, same reaction, shared input] EP300, H3C1, H3C15, HOXB1, MEIS1, NCOA3, PBX1, PKNOX1, RARA, RARG, RXRA.
POLR2G is functionally linked, without direction, to [same complex, shared input] AFF4, AGO1, AGO2, ALYREF, CDC73, CDK12, CREBBP, CTCF, CTR9, CUL4A, CUL4B, DDB1, DDX23, DDX39B, DDX5, DHX9, EAF1, EAF2, EFTUD2, ELOA, ELOA2, ELOB, ELOC, ERCC1, ERCC4, ERCC5, ERCC6, ERCC8, ESR1, FUS, HNRNPA2B1, HNRNPA3, HNRNPC, HNRNPD, HNRNPH2, HNRNPK, HNRNPL, HNRNPR, HNRNPU, HTATSF1, IK, IWS1, LEO1, LSM2, LSM3, LSM4, LSM5, LSM6, LSM7, LSM8, LUC7L3, MAFB, MLLT1, MLLT3, MTREX, NCBP1, NCBP2, NELFA, NELFB, NELFCD, NELFE, PAF1, PAX6, PCBP1, PCBP2, PCNA, PDCD7, PHAX, POLD1, POLD2, POLD3, POLD4, POLK, POU2F1, POU2F2, PPIH, PRP4K, PRPF3, PRPF31, PRPF4, PRPF40A, PRPF6, PRPF8, RARB, RBM10, RBM25, RBM39, RBM42, RBM7, RBMX, RBX1, RFC1, RFC2, RFC3, RFC4, RFC5, RNGTT, RNMT, RNPC3, RPA1, RPA2, RPA3, RPAP2, RPRD1A, RPRD1B, RPRD2, RTF1, SART1, SF1, SKIC8, SMU1, SNAPC1, SNAPC2, SNAPC3, SNAPC4, SNAPC5, SNRNP200, SNRNP25, SNRNP27, SNRNP35, SNRNP40, SNRNP48, SNRNP70, SNRPA, SNRPC, SNU13, SP1, SRRM1, SRRM2, SRRT, SRSF1, SRSF10, SRSF11, SRSF12, SRSF2, SRSF3, SRSF4, SRSF5, SRSF6, SRSF7, SRSF8, SRSF9, SSRP1, SUGP1, SUPT16H, SUPT6H, TAF8, TCEA1, TRA2B, TXNL4A.
POLR2G is functionally linked, without direction, to [same complex, shared input] U2AF1, U2AF1L4, U2AF2, USP39, USP7, UVSSA, XPA, YBX1, YY1, ZCRB1, ZMAT5, ZNF143, ZRSR2.
POLR2G is functionally linked, without direction, to [same complex] CD2BP2, CLP1, CPSF1, CPSF2, CPSF3, CPSF4, CPSF6, CPSF7, CSTF1, CSTF2, CSTF2T, CSTF3, ELAVL1, ELAVL2, FIP1L1, HNRNPA0, HNRNPUL1, JUN, NUDT21, PABPN1, PAPOLA, SYMPK, WDR33.
POLR2G is functionally linked, without direction, to [same reaction] CNOT6, CNOT9, PIAS2, ZNF335.
POLR2G is functionally linked, without direction, to [shared input] AJUBA, COPS2, COPS3, COPS4, COPS5, COPS6, COPS7A, COPS7B, COPS8, EED, EZH2, GPS1, HDAC3, NCOR1, PCGF2, RBBP4, RBBP7, SUZ12.
POLR2G is inhibited by (-) [inhibition, same complex, same reaction, shared input] H3-3A, H4C1.
POLR2G is inhibited by (-) [inhibition] ACD, ATRX, DAXX, POT1, TERF1, TERF2, TERF2IP, TINF2.